MNXR196698: reaction in the MetaNetX namespace

Reaction: Stizolobinic acid (MNXM1108404) + a reduced two electron carrier (MNXM36) = 5-(L-Alanin-3-yl)-2-hydroxy-cis,cis-muconate 6-semialdehyde (MNXM1368853) + Acceptor (MNXM8975)
Not balanced or not checked.

The same reaction in each source database:
- ModelSEED rxn48362: 5-(L-Alanin-3-yl)-2-hydroxy-cis,cis-muconate 6-semialdehyde + Acceptor = Stizolobinate + Donor-H2
